RNF220: innate immunity interactions
Curated in InnateDB. Organism: Homo sapiens.

ZC4H2 interacts with RNF220 (physical association). anti tag coimmunoprecipitation, epithelial cell, embryonic kidney cell line, PMID 26186194